Beta-enolase (gene ENO3, UniProt P21550, HMDBP13277); also called 2-phospho-D-glycerate hydro-lyase, Enolase 3, Muscle-specific enolase, Skeletal muscle enolase, MSE

Organism: Mus musculus
EC: 4.2.1.11
Specific function: Appears to have a function in striated muscle development and regeneration.
Domains: Enolase_C (PF00113), Enolase_N (PF03952)

Reactions:
reaction R00658 (experimental data)

Pathways:
Biosynthesis of amino acids (map01230); Carbon metabolism (map01200); glycolysis; Glycolysis / Gluconeogenesis (map00010); HIF-1 signaling pathway (map04066); RNA degradation (map03018)

Gene Ontology:
Biological process: skeletal muscle tissue regeneration; regulation of vacuole fusion, non-autophagic; response to drug; glycolysis; aging
Cellular component: phosphopyruvate hydratase complex; cytosol; membrane; plasma membrane
Molecular function: protein-containing complex binding; phosphopyruvate hydratase activity; identical protein binding; magnesium ion binding

References:
PMID 15489334, PMID 16141072, PMID 21183079, PMID 9169614, PMID 11229603, PMID 23446454, PMID 1339335, PMID 2734297, PMID 1525038, PMID 8594891, PMID 10848992